Competitive binding to thyroid hormone carrier protein thyroid binding globulin (TBG) leading to altered amphibian metamorphosis
Adverse outcome pathway 367, AOP-Wiki. Short name: TH displacement from serum TBG leading to altered amphibian metamorphosis

Events in order:
1. Molecular initiating event: Binding, Thyroid binding globulin in serum [molecular level]
2. Key event: Increased, Clearance of thyroxine from serum [tissue level]
3. Key event: Displacement, Serum thyroxine (T4) from carrier protein [molecular level]
4. Key event: Increased, Free serum thyroxine (T4) [tissue level]
5. Key event: Increased, Hepatic thyroid hormone uptake/transport [tissue level]
6. Key event: Thyroxine (T4) in serum, Decreased [tissue level]
7. Adverse outcome: Altered, Amphibian metamorphosis [organ level]

Causal links:
- Binding, Thyroid binding globulin in serum -> Displacement, Serum thyroxine (T4) from carrier protein (adjacent, evidence moderate, quantitative understanding low)
- Increased, Clearance of thyroxine from serum -> Thyroxine (T4) in serum, Decreased (adjacent, evidence moderate, quantitative understanding low)
- Displacement, Serum thyroxine (T4) from carrier protein -> Increased, Free serum thyroxine (T4) (adjacent, evidence moderate, quantitative understanding low)
- Increased, Free serum thyroxine (T4) -> Increased, Hepatic thyroid hormone uptake/transport (adjacent, evidence moderate, quantitative understanding low)
- Increased, Hepatic thyroid hormone uptake/transport -> Thyroxine (T4) in serum, Decreased (adjacent, evidence moderate, quantitative understanding low)
- Increased, Hepatic thyroid hormone uptake/transport -> Increased, Clearance of thyroxine from serum (non-adjacent, evidence moderate, quantitative understanding low)
- Thyroxine (T4) in serum, Decreased -> Altered, Amphibian metamorphosis (non-adjacent, evidence high, quantitative understanding high)

Regulatory relevance (Altered, Amphibian metamorphosis):
Altered metamorphosis is a critical apical endpoint evaluated as part of regulatory test guideline studies (OECD, 2009, 2015; US EPA 2009, 2015). Measurable effects on metamorphic rates can be an indication of endocrine disruption, and more specifically thyroid disruption, due to the requirement of thyroid hormone for amphibians to undergo metamorphosis. Although this outcome is evaluated at the level of the individual organism, delayed or arrested metamorphosis can have implications toward population-level effects; however, significant effects on metamorphic rates are typically considered in a weight-of-evidence evaluation to determine a chemical's potential to cause thyroid disruption.